microRNA: hsa-miR-7851-3p
Species: Homo sapiens
Database: miRTarBase
Content: experimentally tested microRNA to target interactions; genes are those of the organism named

Weak evidence from HITS-CLIP, PMID 19536157 (3):
INSIG2 STPG1 ZCCHC24

Weak evidence from HITS-CLIP, PMID 22927820 (1):
SYT15

Weak evidence from HITS-CLIP, PMID 23313552 (16):
- CCDC77 (coiled-coil domain containing 77)
- EIF3L (eukaryotic translation initiation factor 3 subunit L)
- HAVCR1 (hepatitis A virus cellular receptor 1)
- ICOSLG (inducible T cell costimulator ligand)
- LRIG2 (leucine rich repeats and immunoglobulin like domains 2)
- MOCS3 (molybdenum cofactor synthesis 3)
- PRR13 (proline rich 13)
- PTPRF (protein tyrosine phosphatase receptor type F)
- RAB33B (RAB33B, member RAS oncogene family)
- SPAST (spastin)
- ZMYM1 (zinc finger MYM-type containing 1)
- ZNF117 (zinc finger protein 117)
- ZNF154 (zinc finger protein 154)
- ZNF417 (zinc finger protein 417)
- ZNF548 (zinc finger protein 548)
- ZNF681 (zinc finger protein 681)

Weak evidence from HITS-CLIP, PMID 23706177 (5):
- SMS (spermine synthase)
- F2RL2 (coagulation factor II thrombin receptor like 2)
- TRMT9B (tRNA methyltransferase 9B (putative))
- MRPS10 (mitochondrial ribosomal protein S10)
- KAT7 (lysine acetyltransferase 7)

Weak evidence from HITS-CLIP, PMID 23824327 (16):
- ELK1 (ETS transcription factor ELK1)
- HINT1 (histidine triad nucleotide binding protein 1)
- IBA57 (iron-sulfur cluster assembly factor IBA57)
- MBL2 (mannose binding lectin 2)
- NMNAT1 (nicotinamide nucleotide adenylyltransferase 1)
- PCNP (PEST proteolytic signal containing nuclear protein)
- PLCE1 (phospholipase C epsilon 1)
- RAB36 (RAB36, member RAS oncogene family)
- RNF152 (ring finger protein 152)
- RNF216 (ring finger protein 216)
- RPH3AL (rabphilin 3A like (without C2 domains))
- SCUBE3 (signal peptide, CUB domain and EGF like domain containing 3)
- ZNF500 (zinc finger protein 500)
- ZNF519 (zinc finger protein 519)
- ZNF689 (zinc finger protein 689)
- ZNF891 (zinc finger protein 891)

Weak evidence from HITS-CLIP, PMID 27418678 (4):
- PHETA1 (PH domain containing endocytic trafficking adaptor 1)
- RAB21 (RAB21, member RAS oncogene family)
- CASTOR2 (cytosolic arginine sensor for mTORC1 subunit 2)
- CERS4 (ceramide synthase 4)

Weak evidence from HITS-CLIP, PMID 28735896 (1):
NRG2

Weak evidence from PAR-CLIP, PMID 20371350 (6):
PRRC2C, LIMS1, PAPLN, CCDC47, PCSK9, SLC35E2A

Weak evidence from PAR-CLIP, PMID 21572407 (5):
ABL2 ENTPD5 COCH CNBP BMP3

Weak evidence from PAR-CLIP, PMID 22012620 (3):
PRSS42P, KCTD10, CLASP1

Weak evidence from PAR-CLIP, PMID 22291592 (2):
- TXNRD2 (thioredoxin reductase 2)
- ZBTB40 (zinc finger and BTB domain containing 40)

Weak evidence from PAR-CLIP, PMID 23446348 (23):
- ALOX5AP (arachidonate 5-lipoxygenase activating protein)
- CDC14B (cell division cycle 14B)
- CERS2 (ceramide synthase 2)
- CERT1 (ceramide transporter 1)
- CLEC4E (C-type lectin domain family 4 member E)
- DFFA (DNA fragmentation factor subunit alpha)
- EBNA1BP2 (EBNA1 binding protein 2)
- IRAK4 (interleukin 1 receptor associated kinase 4)
- KCNMB1 (potassium calcium-activated channel subfamily M regulatory beta subunit 1)
- LYRM7 (LYR motif containing 7)
- MAPK1IP1L (mitogen-activated protein kinase 1 interacting protein 1 like)
- NCKIPSD (NCK interacting protein with SH3 domain)
- NKAP (NFKB activating protein)
- PARP1 (poly(ADP-ribose) polymerase 1)
- RAD51 (RAD51 recombinase)
- RSRC1 (arginine and serine rich coiled-coil 1)
- SAR1A (secretion associated Ras related GTPase 1A)
- SLC39A10 (solute carrier family 39 member 10)
- SRPK1 (SRSF protein kinase 1)
- SSBP2 (single stranded DNA binding protein 2)
- ZNF250 (zinc finger protein 250)
- ZNF641 (zinc finger protein 641)
- ZNF860 (zinc finger protein 860)

Weak evidence from PAR-CLIP, PMID 23592263 (28):
NOA1, TASOR, GPRASP3, E2F2, KLF13, CLCC1, CYP20A1, ZNF490, CXCL16, QDPR, KLLN, EFNA1, SRRD, CALM2, NFASC, TMEM239, MORN4, SLC35F6, CLSPN, SIGLEC14, DISC1, PPIC, XKR4, ZNF394, FADS6,
VMA22, KBTBD12, OTULINL

Weak evidence from PAR-CLIP, PMID 23708386 (1):
- PADI3 (peptidyl arginine deiminase 3)

Weak evidence from PAR-CLIP, PMID 24398324 (2):
H2BC5, ZBTB34

Weak evidence from PAR-CLIP, PMID 26701625 (25):
- ZBTB3 (zinc finger and BTB domain containing 3)
- ZYG11A (zyg-11 family member A, cell cycle regulator)
- FAHD1 (FAH domain containing oxaloacetate decarboxylase 1)
- PGBD4 (piggyBac transposable element derived 4)
- ZNF570 (zinc finger protein 570)
- PCGF3 (polycomb group ring finger 3)
- MICB (MHC class I polypeptide-related sequence B)
- LDLR (low density lipoprotein receptor)
- VPS37B (VPS37B subunit of ESCRT-I)
- CHST1 (carbohydrate sulfotransferase 1)
- WDR45B (WD repeat domain 45B)
- SPEM1 (spermatid maturation 1)
- ZNF726 (zinc finger protein 726)
- GEN1 (GEN1 structure-specific endonuclease)
- RBM28 (RNA binding motif protein 28)
- PCCB (propionyl-CoA carboxylase subunit beta)
- ULK2 (unc-51 like autophagy activating kinase 2)
- PELP1 (proline, glutamate and leucine rich protein 1)
- SLC7A5 (solute carrier family 7 member 5)
- TTC9C (tetratricopeptide repeat domain 9C)
- C17orf75 (chromosome 17 open reading frame 75)
- TERF1 (telomeric repeat binding factor 1)
- PPP2R5D (protein phosphatase 2 regulatory subunit B'delta)
- LILRA2 (leukocyte immunoglobulin like receptor A2)
- C11orf98 (chromosome 11 open reading frame 98)

Weak evidence from PAR-CLIP, PMID 27292025 (58):
ABCG8, ASPA, C6orf132, CDC42EP4, CDR1, COL9A2, CRK, CYTH2, DDX19B, DMKN, EEF2K, ESF1, FAM241A, FBXO48, FDXACB1, FOXK1, FOXP4, GCNT3, GLP2R, HARBI1, HOMEZ, LPAR2, MRNIP, MRPS23, MTURN,
MYOM2, NEK3, NFAT5, NOL9, NUDT19, OCIAD2, PDZD8, PLEKHG3, PLXNA3, PPP1R15A, PPP1R3G, RANBP6, RAP2B, RASA4, RBMS2, RIF1, RILPL1, RPL18A, SCRG1, SDHAF1, SENP5, SPCS3, TACO1, TGS1, TMPRSS12,
TNNI1, TRIM72, TRMO, VPS53, XTBD1, ZNF124, ZNF607, ZNF699
